Biotransformation rule bt0024: Ester -> Alcohol + Carboxylate (EAWAG-BBD)

Lactone -> Hydroxycarboxylate
Aerobic Likelihood: Likely
EAWAG-BBD Reaction(s):
- Atropine (CN1[C@H]2CC[C@@H]1CC(C2)OC(=O)C(CO)c1ccccc1) + H2O => Tropine (CN1[C@H]2CC[C@@H]1CC(O)C2) + Tropate (OCC(C([O-])=O)c1ccccc1); catalysed by tropinesterase (EC 3.1.1.10); reference: Bartholomew BA, Smith MJ, Trudgill PW, Hopper DJ. Appl Environ Microbiol (1996) 62(9): 3245-50.
- tert-Butyl formate (CC(C)(C)OC=O) + H2O => Formate ([O-]C=O) + tert-Butyl alcohol (CC(C)(C)O) + H+; catalysed by carboxylesterase (EC 3.1.1.1); reference: Smith CA, O'Reilly KT, Hyman MR. Appl Environ Microbiol (2003) 69(2): 796-804.
- Butyrolactone (O=C1CCCO1) + H2O => 4-Hydroxybutanoate (OCCCC([O-])=O); catalysed by butyrolactone hydrolase (EC 3.1.1.-); reference: Curragh H, Flynn O, Larkin MJ, Stafford TM, Hamilton JT, Harper DB. Microbiology (1994) 140 ( Pt 6): 1433-42.
- 4-Carboxy-2-hydroxy-6-methoxy-6-oxohexa-2,4-dienoate (COC(=O)\C=C(/C=C(\O)C([O-])=O)\C([O-])=O) + H2O => 4-Oxalomesaconate ([O-]C(=O)\C=C(/CC(=O)C([O-])=O)C([O-])=O) + CH3OH + H+; catalysed by CHMOD hydrolase (EC 3.1.1.-); via [4-Carboxy-2-hydroxyhexa-2,4-dienedioate]; rule bt0044: Enol to Keto; reference: Kasai D, Masai E, Miyauchi K, Katayama Y, Fukuda M. J Bacteriol (2005) 187(15): 5067-74.
- Cocaine (COC(=O)[C@@H]1[C@H](O)C[C@H]2C[C@@H](C1OC(=O)c1ccccc1)N2C) + H2O => Benzoate ([O-]C(=O)c1ccccc1) + Ecgonine methyl ester (COC(=O)[C@@H]1[C@H](O)C[C@H]2C[C@@H](C1O)N2C); catalysed by cocaine esterase (EC 3.1.1.84); reference: Bresler MM, Rosser SJ, Basran A, Bruce NC. Appl Environ Microbiol (2000) 66(3): 904-8.
- Cypermethrin (CC1(C)C(C=C(Cl)Cl)C1C(=O)OC(C#N)c1cccc(Oc2ccccc2)c1) + OH- => (RS)-alpha-Cyano-3-phenoxybenzyl alcohol (OC(C#N)c1cccc(Oc2ccccc2)c1) + (1RS)-cis,trans-3-(2,2-Dicholorovinyl)-2,2-dimethylcyclopropanecarboxylate (CC1(C)C(C=C(Cl)Cl)C1C([O-])=O); catalysed by pyrethroid hydrolase (EC 3.1.1.88); reference: Maloney SE, Maule A, Smith AR. Appl Environ Microbiol (1993) 59(7): 2007-13.
- Diethyl succinate (CCOC(=O)CCC(=O)OCC) + H2O => Ethyl succinate (CCOC(=O)CCC([O-])=O); catalysed by diethylsuccinate esterase (EC 3.1.1.-); reference: Abo-Amer AE. Acta Microbiol Immunol Hung (2007) 54(3): 261-77.
- 3,4-Dihydrocoumarin (O=C1CCc2ccccc2O1) + H2O => 3-(2-Hydroxyphenyl)propionate (Oc1ccccc1CCC([O-])=O) + H+; catalysed by dihydrocoumarin hydrolase (EC 3.1.1.-); reference: Casellas M, Grifoll M, Bayona JM, Solanas AM. Appl Environ Microbiol (1997) 63(3): 819-26.
- Dimethyl isophthalate + H2O => Monomethyl isophthalate (COC(=O)c1cccc(c1)C([O-])=O) + CH3OH + H+; catalysed by dimethyl isophthalate esterase (EC 3.1.1.-); reference: Li J, Gu JD. Sci Total Environ (2007) 380(1-3): 181-7.
- Dioxanone (O=C1COCCO1) + OH- => 2-Hydroxyethoxyacetate (OCCOCC([O-])=O); catalysed by no enzyme named; reference: Mahendra S, Petzold CJ, Baidoo EE, Keasling JD, Alvarez-Cohen L. Environ Sci Technol (2007) 41(21): 7330-6.
- Ecgonine methyl ester (COC(=O)[C@@H]1[C@H](O)C[C@H]2C[C@@H](C1O)N2C) + H2O => Methanol (CO) + Ecgonine (CN1[C@@H]2C[C@H]1C(O)[C@@H]([C@H](O)C2)C([O-])=O); catalysed by ecgonine methyl esterase (EC 3.1.1.-); reference: Lister DL, Sproule RF, Britt AJ, Lowe CR, Bruce NC. Appl Environ Microbiol (1996) 62(1): 94-9.
- Endosulfan lactone (ClC1=C(Cl)[C@]2(Cl)C3C(COC3=O)[C@@]1(Cl)C2(Cl)Cl) + H2O => Endosulfan hydroxycarboxylate (OCC1C(C([O-])=O)[C@@]2(Cl)C(Cl)=C(Cl)[C@]1(Cl)C2(Cl)Cl) + H+; catalysed by endosulfan lactone lactonase (EC 3.1.1.-); reference: Walse SS, Scott GI, Ferry JL. J Environ Monit (2003) 5(3): 373-9.
- Ethyl acetate (CCOC(C)=O) + H2O => Acetate (CC([O-])=O) + Ethanol (CCO); catalysed by acetylesterase (EC 3.1.1.6); reference: Eubanks EF, Forney FW, Larson AD. J Bacteriol (1974) 120(3): 1133-43.
- Ethyl succinate (CCOC(=O)CCC([O-])=O) + H2O => Succinate ([O-]C(=O)CCC([O-])=O); catalysed by ethylsuccinate esterase (EC 3.1.1.-); reference: Abo-Amer AE. Acta Microbiol Immunol Hung (2007) 54(3): 261-77.
- (1S,4R)-1-Hydroxy-2-oxolimonene (CC(=C)[C@@H]1CC[C@](C)(O)C(=O)C1) + NADPH + O2 => (3R)-3-Isopropenyl-6-oxoheptanoate (CC(=C)[C@H](CCC(C)=O)CC([O-])=O) + NADP+ + OH-; catalysed by 1-hydroxy-2-oxolimonene 1,2-monooxygenase (EC 1.14.13.-); via [7-Hydroxy-4-isopropenyl-7-methyl-2-oxo-oxepanone]; rule bt0071: cyclic Ketone to cyclic Ester; reference: van der Werf MJ, Swarts HJ, de Bont JA. Appl Environ Microbiol (1999) 65(5): 2092-102.
- 2-Hydroxy-6-oxo-6-(2-hydroxyphenoxy)hexa-2,4-dienoate (O\C(=C\C=C/C(=O)Oc1ccccc1O)C([O-])=O) + H2O => Catechol (Oc1ccccc1O) + 2-Hydroxymuconate (O\C(=C\C=C/C([O-])=O)C([O-])=O) + H+; catalysed by 2-Hydroxy-6-oxo-6-(2-hydroxyphenoxy)hexa-2,4-dienoate esterase (EC 3.1.1.-); reference: Wittich RM, Wilkes H, Sinnwell V, Francke W, Fortnagel P. Appl Environ Microbiol (1992) 58(3): 1005-10.
- 4-Hydroxyphenyl 4-hydroxybenzoate (Oc1ccc(OC(=O)c2ccc(O)cc2)cc1) + OH- => 4-Hydroxybenzoate (Oc1ccc(cc1)C([O-])=O) + Hydroquinone (Oc1ccc(O)cc1); catalysed by 4-hydroxyphenyl 4-hydroxybenzoate hydrolase (EC 3.1.1.-); reference: Inoue D, Hara S, Kashihara M, Murai Y, Danzl E, Sei K, Tsunoi S, Fujita M, Ike M. Appl Environ Microbiol (2008) 74(2): 352-8.
- 4-Hydroxyphenyl acetate (CC(=O)Oc1ccc(O)cc1) + OH- => Acetate (CC([O-])=O) + Hydroquinone (Oc1ccc(O)cc1); catalysed by arylesterase (EC 3.1.1.2); reference: Tanner A, Hopper DJ. J Bacteriol (2000) 182(23): 6565-9.
- Isopropyl salicylate (CC(C)OC(=O)c1ccccc1O) + H2O => 2-Propanol (CC(C)O) + Salicylate (Oc1ccccc1C([O-])=O) + H+; catalysed by isopropyl salicylate esterase (EC 3.1.1.-); reference: Rong L, Guo X, Chen K, Zhu J, Li S, Jiang J. J Microbiol Biotechnol (2009) 19(11): 1439-46.
- Malathion (CCOC(=O)CC(SP(=S)(OC)OC)C(=O)OCC) + OH- => Ethanol (CCO) + Malathion monocarboxylate (CCOC(=O)C(CC([O-])=O)SP(=S)(OC)OC); catalysed by malathion esterase (EC 3.1.1.-); reference: Laveglia J, Dahm PA. Annu Rev Entomol (1977) 22: 483-513.
- Malathion monocarboxylate (CCOC(=O)C(CC([O-])=O)SP(=S)(OC)OC) + OH- => Ethanol (CCO) + Malathion dicarboxylate (COP(=S)(OC)SC(CC([O-])=O)C([O-])=O); catalysed by malathion monocarboxylate esterase (EC 3.1.1.-); reference: Laveglia J, Dahm PA. Annu Rev Entomol (1977) 22: 483-513.
- Monomethyl isophthalate (COC(=O)c1cccc(c1)C([O-])=O) + H2O => Isophthalate ([O-]C(=O)c1cccc(c1)C([O-])=O) + CH3OH + H+; catalysed by monomethyl isophthalate esterase (EC 3.1.1.-); reference: Li J, Gu JD. Sci Total Environ (2007) 380(1-3): 181-7.
- 1-Oxa-2-oxocycloheptane (O=C1CCCCCO1) + H2O => 6-Hydroxyhexanoate (OCCCCCC([O-])=O); catalysed by 1-oxa-2-oxocycloheptane lactonase (EC 3.1.1.-); reference: Donoghue NA, Trudgill PW. Eur J Biochem (1975) 60(1): 1-7.
- Permethrin (CC1(C)C(C=C(Cl)Cl)C1C(=O)OCc1cccc(Oc2ccccc2)c1) + H2O => 3-Phenoxylbenzyl alcohol (OCc1cccc(Oc2ccccc2)c1) + (1RS)-cis,trans-3-(2,2-Dicholorovinyl)-2,2-dimethylcyclopropanecarboxylate (CC1(C)C(C=C(Cl)Cl)C1C([O-])=O); catalysed by pyrethroid hydrolase (EC 3.1.1.88); reference: Maloney SE, Maule A, Smith AR. Appl Environ Microbiol (1993) 59(7): 2007-13.
- 4-Pyridoxolactone (Cc1ncc2COC(=O)c2c1O) + H2O => 4-Pyridoxate (Cc1ncc(CO)c(C([O-])=O)c1O); catalysed by 4-pyridoxolactonase (EC 3.1.1.27); reference: Nelson MJ, Snell EE. J Biol Chem (1986) 261(32): 15115-20.
- 5-Pyridoxolactone (Cc1ncc2C(=O)OCc2c1O) + H2O => 5-Pyridoxate (Cc1ncc(C([O-])=O)c(CO)c1O); catalysed by 5-pyridoxolactonase (EC 3.1.1.-); reference: Nelson MJ, Snell EE. J Biol Chem (1986) 261(32): 15115-20.
- 2-Pyrone-4,6-dicarboxylate ([O-]C(=O)c1cc(oc(=O)c1)C([O-])=O) + H2O => 4-Oxalomesaconate ([O-]C(=O)\C=C(/CC(=O)C([O-])=O)C([O-])=O) + H+; catalysed by 2-pyrone-4,6-dicarboxylate hydrolase (EC 3.1.1.57); rule bt0044: Enol to Keto; reference: Masai E, Shinohara S, Hara H, Nishikawa S, Katayama Y, Fukuda M. J Bacteriol (1999) 181(1): 55-62.
- 4-Sulfophenol acetate (CC(=O)Oc1ccc(cc1)S([O-])(=O)=O) + H2O => 4-Sulfophenol (Oc1ccc(cc1)S([O-])(=O)=O) + Acetate; catalysed by 4-sulfophenol acetate esterase (EC 3.1.1.-); reference: Schleheck D, von Netzer F, Fleischmann T, Rentsch D, Huhn T, Cook AM, Kohler HP. Appl Environ Microbiol (2010) 76(1): 196-202.
Comments:
Rule will produce cis products in rings with double bonds.
Similarities:
bt0313: Dienelactone derivative --> Maleylacetate derivative
bt0318: Carbamyl --> Amine + Carbonate
bt0325: Thioester --> Thiol + Carboxylate
bt0376: 1-Hydroxyfuran derivative --> 4-Oxopentanoate derivative
Enzymes whose known reactions match this rule in silico (enviLink): shikimate O-hydroxycinnamoyltransferase (EC 2.3.1.133); deacetylcephalosporin-C acetyltransferase (EC 2.3.1.175);  (EC 3.1.1.-); carboxylesterase (EC 3.1.1.1); tropinesterase (EC 3.1.1.10); mono(ethylene terephthalate) hydrolase (EC 3.1.1.102); 3-O-acetylpapaveroxine carboxylesterase (EC 3.1.1.105); O-acetyl-ADP-ribose deacetylase (EC 3.1.1.106); apo-salmochelin esterase (EC 3.1.1.107); xylono-1,5-lactonase (EC 3.1.1.110); isoamyl acetate esterase (EC 3.1.1.112); ethyl acetate hydrolase (EC 3.1.1.113); methyl acetate hydrolase (EC 3.1.1.114); chlorophyllase (EC 3.1.1.14); L-arabinonolactonase (EC 3.1.1.15); gluconolactonase (EC 3.1.1.17); arylesterase (EC 3.1.1.2); 1,4-lactonase (EC 3.1.1.25); 4-pyridoxolactonase (EC 3.1.1.27); D-arabinonolactonase (EC 3.1.1.30); 6-phosphogluconolactonase (EC 3.1.1.31); 6-acetylglucose deacetylase (EC 3.1.1.33); dihydrocoumarin hydrolase (EC 3.1.1.35); limonin-D-ring-lactonase (EC 3.1.1.36); steroid-lactonase (EC 3.1.1.37); cephalosporin-C deacetylase (EC 3.1.1.41); 4-methyloxaloacetate esterase (EC 3.1.1.44); carboxymethylenebutenolidase (EC 3.1.1.45); deoxylimonate A-ring-lactonase (EC 3.1.1.46); sinapine esterase (EC 3.1.1.49); phorbol-diester hydrolase (EC 3.1.1.51); sialate O-acetylesterase (EC 3.1.1.53); acetoxybutynylbithiophene deacetylase (EC 3.1.1.54); acetylsalicylate deacetylase (EC 3.1.1.55); methylumbelliferyl-acetate deacetylase (EC 3.1.1.56); juvenile-hormone esterase (EC 3.1.1.59); acetylesterase (EC 3.1.1.6); bis(2-ethylhexyl)phthalate esterase (EC 3.1.1.60); 11-cis-retinyl-palmitate hydrolase (EC 3.1.1.63); L-rhamnono-1,4-lactonase (EC 3.1.1.65); 5-(3,4-diacetoxybut-1-ynyl)-2,2'-bithiophene deacetylase (EC 3.1.1.66); xylono-1,4-lactonase (EC 3.1.1.68); acetylcholinesterase (EC 3.1.1.7); cetraxate benzylesterase (EC 3.1.1.70); cholinesterase (EC 3.1.1.8); acetylajmaline esterase (EC 3.1.1.80); pheophorbidase (EC 3.1.1.82); monoterpene epsilon-lactone hydrolase (EC 3.1.1.83); cocaine esterase (EC 3.1.1.84); pyrethroid hydrolase (EC 3.1.1.88); 2-oxo-3-(5-oxofuran-2-ylidene)propanoate lactonase (EC 3.1.1.91); mycophenolic acid acyl-glucuronide esterase (EC 3.1.1.93); versiconal hemiacetal acetate esterase (EC 3.1.1.94); aclacinomycin methylesterase (EC 3.1.1.95); 6-deoxy-6-sulfogluconolactonase (EC 3.1.1.99); beta-D-glucopyranosyl abscisate beta-glucosidase (EC 3.2.1.175);  (EC 3.7.1.-).